RHEA:40871: (9Z)-octadecenoyl-CoA + FAD + H(+) = (2E,9Z)-octadecadienoyl-CoA + FADH2

Left side:
- (9Z)-octadecenoyl-CoA [oleoyl-CoA(4−)]: CHEBI:57387; formula C39H64N7O17P3S, charge -4; SMILES CCCCCCCC/C=C\CCCCCCCC(=O)SCCNC(=O)CCNC(=O)[C@H](O)C(C)(C)COP(=O)([O-])OP(=O)([O-])OC[C@H]1O[C@@H](n2cnc3c(N)ncnc32)[C@H](O)[C@@H]1OP(=O)([O-])[O-]
- FAD [FAD(3−)]: CHEBI:57692; formula C27H30N9O15P2, charge -3; SMILES Cc1cc2nc3c(=O)[n-]c(=O)nc-3n(C[C@H](O)[C@H](O)[C@H](O)COP(=O)([O-])OP(=O)([O-])OC[C@H]3O[C@@H](n4cnc5c(N)ncnc54)[C@H](O)[C@@H]3O)c2cc1C
- H(+) [hydron]: CHEBI:15378; formula H, charge 1; SMILES [H+]
Right side:
- (2E,9Z)-octadecadienoyl-CoA [(2E,9Z)-octadecadienoyl-CoA(4−)]: CHEBI:77553; formula C39H62N7O17P3S, charge -4; SMILES CCCCCCCC/C=C\CCCCC/C=C/C(=O)SCCNC(=O)CCNC(=O)[C@H](O)C(C)(C)COP(=O)([O-])OP(=O)([O-])OC[C@H]1O[C@@H](n2cnc3c(N)ncnc32)[C@H](O)[C@@H]1OP(=O)([O-])[O-]
- FADH2 [FADH2(2−)]: CHEBI:58307; formula C27H33N9O15P2, charge -2; SMILES Cc1cc2c(cc1C)N(C[C@H](O)[C@H](O)[C@H](O)COP(=O)([O-])OP(=O)([O-])OC[C@H]1O[C@@H](n3cnc4c(N)ncnc43)[C@H](O)[C@@H]1O)c1[nH]c(=O)[nH]c(=O)c1N2
Reaction SMILES (left to right): CCCCCCCC/C=C\CCCCCCCC(=O)SCCNC(=O)CCNC(=O)[C@H](O)C(C)(C)COP(=O)([O-])OP(=O)([O-])OC[C@H]1O[C@@H](N2C=NC3=C2N=CN=C3N)[C@H](O)[C@@H]1OP(=O)([O-])[O-].CC1=CC2=C(C=C1C)N(C[C@H](O)[C@H](O)[C@H](O)COP(=O)([O-])OP(=O)([O-])OC[C@H]1O[C@@H](N3C=NC4=C3N=CN=C4N)[C@H](O)[C@@H]1O)C1=NC(=O)[N-]C(=O)C1=N2.[H+]>>CCCCCCCC/C=C\CCCCC/C=C/C(=O)SCCNC(=O)CCNC(=O)[C@H](O)C(C)(C)COP(=O)([O-])OP(=O)([O-])OC[C@H]1O[C@@H](N2C=NC3=C2N=CN=C3N)[C@H](O)[C@@H]1OP(=O)([O-])[O-].CC1=CC2=C(C=C1C)N(C[C@H](O)[C@H](O)[C@H](O)COP(=O)([O-])OP(=O)([O-])OC[C@H]1O[C@@H](N3C=NC4=C3N=CN=C4N)[C@H](O)[C@@H]1O)C1=C(N2)C(=O)NC(=O)N1
Status: approved, chemically balanced.

Literature: PMID:16020546
